# MEK1

Organism: Saccharomyces cerevisiae
Source: iPTMnet
Note: the organism is that of the substrates

Substrates (phosphorylation sites) (1):
- MEK1 (serine/threonine protein kinase MEK1): T327 (RLIMS-P); T331 (RLIMS-P); PMID 17526735
